# PIKFYVE (phosphoinositide kinase, FYVE-type zinc finger containing)

Organism: Homo sapiens
Source: PhosphoSitePlus kinase-substrate dataset
Notation: residue and position, then seven residues on each side, with modifiable residues in lower case

Substrates (1):
- AKT1 (AKT serine/threonine kinase 1): S473 RPHFPQFsysAsGtA in Pkinase_C (in vivo, mouse kinase)
